Probiotic-Induced Tolerogenic Dendritic Cells: A Novel Therapy for Inflammatory Bowel Disease?
Probiotic-Induced Tolerogenic Dendritic Cells: A Novel Therapy for Inflammatory Bowel Disease?. Shaghayegh Baradaran Ghavami, et al. Int J Mol Sci. 2021 Aug;22(15):8274. PMC8348973, F2

The maturation pathway of dendritic cells. The dendritic cell (middle) drives the development of effector T cells or T-regs. The response against the microbiota-derived antigens regulates the phenotypic expression of costimulatory (CD80/CD86) molecules through Toll-like receptor (TLR) ligands and specific cytokine release from dendritic cells. Tolerogenic dendritic cells might shift the balance to restore self-tolerance and reach long-term remission in autoimmune and immune-mediated diseases.

Automatic matches of the figure's words to Homo sapiens gene names (unchecked): TLR2, TNF, TLR5
